Relations of Homo sapiens JOSD2 in Comparative Toxicogenomics Database, through Pathway Commons
Pathway Commons computed the links between genes from records about chemicals. Many just mean that two genes share a chemical or a treatment in the cited papers.

JOSD2 has its state changed by ABCC1 [PMID 12018890, 23052202, 26598702]; AQP9 [PMID 15336539, 16968895, 19100828, 23563754, 25953102, 26598702]; CSF3 [PMID 22940758, 26598702]; SLC2A1 [PMID 17064664, 26598702].
JOSD2 is affected by Aflatoxin B2 alpha [PMID 30157460]; Arsenic Trioxide [PMID 26598702]; Zinc deficiency [PMID 19071009]; benzo[a]pyrene [PMID 27901495]; cyclosporin A [PMID 20106945]; perfluorooctanoic acid [PMID 36326898]; sodium arsenite [PMID 34032870]; valproic acid [PMID 21427059, 29154799, 37505509].